Pathway figure: Molecular mechanism of adipogenesis
Paper: Adipose Morphology: a Critical Factor in Regulation of Human Metabolic Diseases and Adipose Tissue Dysfunction. Fangcen Liu, et al. Obes Surg. 2020;30(12):5086-5100. PMC7719100, Fig. 2
Text mining of the figure suggests these Homo sapiens genes: BMP4, CTNNB1, SMAD1, EBF1

Caption: Molecular mechanism of adipogenesis. During the process of mesenchymal stem cells (MSCs) commitment to adipose lineage, WNT1 inducible signaling pathway protein 2(WISP2) presented in the cytosol repressed transcriptional activator zinc finger protein-423 (ZFP423) through formation of a WISP2/ZFP423 complex in cytosol. Bone morphogenetic protein 4 (BMP4) phosphorylates SMAD1/5/8 to dissociate WISP2/ZFP423 complex, making ZFP423 enter into the nucleus and further activates peroxisome proliferator-activated receptor γ (PPARγ). BMP4 inhibitor Gremlin-1 suppresses MSCs by inhibiting BMP4. Likewise, extracellular WISP2 inhibits PPARγ by activating β-catenin. After committed differentiation to adipogenic lineage, EBF transcription factor 1(EBF1), a transcription factor activated by CCAAT-enhancer-binding proteins (C/EBPβ) and C/EBPδ, induces the activation of PPARγ. C/EBPα binds on the promoter region of PPARγ and forms the self-reinforcing regulatory loop to further stimulate adipogenesis. Activated PPARγ heterodimerizes with retinoid X receptor α (RXRα) and promotes transcription of genes involved in adipocyte differentiation and lipid transport
